Organism: Homo sapiens

Regulation collected from pathway and interaction resources:
Binding partners, no direction known: CALCOCO2 [HuRI, IntAct; PMID 25416956, 32296183]; CARD9 [HuRI, IntAct; PMID 25416956, 31515488]; CBY2 [HuRI, IntAct; PMID 27107012, 32296183]; CCDC102B [HuRI, IntAct; PMID 25416956, 32296183]; CCNDBP1 [HuRI, IntAct; PMID 27107012, 32296183]; CDR2 [HuRI, IntAct; PMID 25416956, 32296183]; CEP70 [HuRI, IntAct; PMID 25416956, 32296183]; DHX32 [HuRI, IntAct; PMID 25416956, 27107012, 31515488, 32296183]; [this gene product] [HuRI, IntAct; PMID 25416956, 32296183]; HMBOX1 [HuRI, IntAct; PMID 25416956, 32296183]; KRTAP5-9 [HuRI, IntAct; PMID 25416956, 32296183]; LZTS2 [HuRI, IntAct; PMID 25416956, 32296183]; MDFI [HuRI, IntAct; PMID 25416956, 32296183]; MID2 [HuRI, IntAct; PMID 25416956, 32296183]; MTUS2 [HuRI, IntAct; PMID 27107012, 32296183]; PNMA2 [HINT, IntAct; PMID 33961781, 25416956]; POC5 [HuRI, IntAct; PMID 25416956, 29892012, 31515488]; TFIP11 [HuRI, IntAct; PMID 25416956, 27107012, 31515488, 32296183]; TNIP1 [HuRI, IntAct; PMID 25416956, 32296183]; TRIM54 [HuRI, IntAct; PMID 25416956, 32296183]; ZBTB1 [HuRI, IntAct; PMID 25416956, 32296183]; ZBTB8A [HuRI, IntAct; PMID 25416956, 32296183]

Intercellular roles and location: intracellular

Target: FAM161A
Identifier: Q3B820
Protein name: Protein FAM161A